Possible Homo sapiens genes, matched automatically to the figure's text: PEAR1, MMP1, CXCR2, CXCL2

Caption: A schematic representation of the microbiota-induced expression of MMPs during OSCC. In oral dysbiosis, P. gingivalis exposure stimulates oral cancer cells to upregulate MMP-1 and MMP-2, enhancing their invasiveness. It promotes MMP-9 expression through ERK1/2-Ets1-p38 and NF-κB signaling, while also driving EMT via the JAK/STAT pathway and neutrophil CXCL2/CXCR2-dependent chemotaxis. Additionally, it induces the expression of EMT-related MMP-1, MMP-2, MMP-7, and MMP-10. F. nucleatum activates MMP-9 via Wnt/β-catenin signaling, destabilizing adherence junctions, and increases MMP-1 and MMP-13 in noncancerous epithelial cells. Finally, C. albicans promotes MMP-9 activation through hyphae formation and candidalysin release. This figure was created with BioRender.com
Paper: Matrix Dynamics and Microbiome Crosstalk: Matrix Metalloproteinases as Key Players in Disease and Therapy. Paraskevi Ioannou, et al. Int J Mol Sci. 2025 Apr;26(8). PMC12027064, F2
Pathway figure: The microbiota-induced expression of MMPs during OSCC
